A compound

Properties:
- Formula: C30H46O5
- Exact mass: 486.3345
- Mol weight: 486.68

This compound is Acerinol.
KEGG compound C17842

Cross-references:
- CAS: 19902-53-5
- PubChem: 163311847
- ChEBI: 182767
